# hsa-miR-208a-5p

Organism: Homo sapiens
Source: miRTarBase
Content: experimentally tested microRNA to target interactions; genes are those of the organism named

Weak evidence from HITS-CLIP, PMID 19536157 (12):
ADAMTS15 CAPZA2 HEY2 HOMEZ IBTK KCTD20 MAK16 MIA3 MTRF1L PINX1 TRAPPC6B ZSWIM9

Weak evidence from HITS-CLIP, PMID 23313552 (2):
CAV1 TSC22D2

Weak evidence from HITS-CLIP, PMID 23824327 (38):
RABGEF1, UBFD1, ACO1, FSIP2, FOXP1, UNKL, KIAA1210, TTF2, OLFML2A, TCN2, CLEC17A, PPT1, PCDH19, RWDD1, OSTM1, HNRNPDL, PTAFR, PPM1F, CCT4, FBLIM1, SUMO2, BUD23, LRIG1, SLC2A6, TPGS1,
S1PR1, ZDHHC20, SIN3A, SLC35G1, SRRM4, SENP1, FAM9C, CARNMT1, PKHD1, PAPSS2, PCDHB11, ATF6, RYK

Weak evidence from HITS-CLIP, PMID 27418678 (5):
LCOR, RAB11FIP4, CDH2, ZNF688, HMGN3

Weak evidence from HITS-CLIP, PMID 28735896 (1):
NUDCD3

Weak evidence from PAR-CLIP, HITS-CLIP, PMID 21572407 (2):
MYLIP KPNA3

Weak evidence from PAR-CLIP, PMID 20371350 (10):
ATP8B4, BTG2, CBX3, FBXO28, KIF21A, RACGAP1, SINHCAF, SON, SYNCRIP, UFM1

Weak evidence from PAR-CLIP, PMID 21572407 (10):
KYAT3, ARSK, ZFP36L1, LNPK, PRR23A, LRIG3, HMGN2, MAP3K5, SOCS5, DSN1

Weak evidence from PAR-CLIP, PMID 22012620 (8):
HDHD2 JMJD1C LRRC8A RNF125 SAR1B SKIL SLC28A2 STXBP5L

Weak evidence from PAR-CLIP, PMID 22100165 (2):
- BRCC3 (BRCA1/BRCA2-containing complex subunit 3)
- SP8 (Sp8 transcription factor)

Weak evidence from PAR-CLIP, PMID 22291592 (1):
SNAP25

Weak evidence from PAR-CLIP, PMID 23446348 (9):
ANP32B CEP97 FYRD1 GAS1 PI4K2B RAP1B RAPH1 RNF11 RPLP1

Weak evidence from PAR-CLIP, PMID 23592263 (3):
CYP1B1 FAM199X PPP2R1B

Weak evidence from PAR-CLIP, PMID 24398324 (1):
TPBG

Weak evidence from PAR-CLIP, PMID 26701625 (4):
- RBPJ (recombination signal binding protein for immunoglobulin kappa J region)
- GPATCH3 (G-patch domain containing 3)
- SPRY4 (sprouty RTK signaling antagonist 4)
- SLIT3 (slit guidance ligand 3)

Weak evidence from PAR-CLIP, PMID 27292025 (2):
GNG5, ARHGEF39
